Regulated entity: RABEP1
Type: protein
Organism: Homo sapiens
Identifier: Q15276
Protein name: Rab GTPase-binding effector protein 1

Curated causal relations that act on it:
1. PRKD1 (Serine/threonine-protein kinase D1) up-regulates the activity of RABEP1 by phosphorylation at Ser407 (DGLRRAQsTDSLGTS).
  Evidence (PMID 22975325; Homo sapiens): PKD phosphorylates Rabaptin-5 at Ser407, and this controls alphavbeta3 and alpha5beta1 integrin and EGFR recycling.